# FA2H
Organism: Homo sapiens
Protein name: Fatty acid 2-hydroxylase

Ligands in cell-cell communication lists:
1. GPR37 (Prosaposin receptor GPR37): listed by Cellinker (via LIANA)